iECDH10B_1368: Arginine and Proline Metabolism
Organism: Escherichia coli str. K-12 substr. DH10B
41 reactions and 41 genes.

reaction | equation | compartment | EC | gene rule | PMID
Adenosylmethionine decarboxylase | S-Adenosyl-L-methionine + H+ → S-Adenosylmethioninamine + CO2 | cytosol | 4.1.1.50 | speD [ECDH10B_0100] | -
Aminopropylcadaverine synthase | 1,5-Diaminopentane + S-Adenosylmethioninamine → 5-Methylthioadenosine + H+ + N-3-aminopropyl-1,5-diaminopentane | cytosol | 2.5.1.16 | speE [ECDH10B_0101] | -
Methylthioadenosine nucleosidase | 5-Methylthioadenosine + H2O → 5-Methylthio-D-ribose + Adenine | cytosol | 3.2.2.9, 3.2.2.16 | pfs [ECDH10B_0139] | -
Spermidine synthase | S-Adenosylmethioninamine + Putrescine → 5-Methylthioadenosine + H+ + Spermidine | cytosol | 2.5.1.16 | speE [ECDH10B_0101] | -
Glutathionylspermidine synthetase | ATP + Reduced glutathione + Spermidine → ADP + Glutathionylspermidine + H+ + Phosphate | cytosol | 6.3.1.8, 6.3.1.9 | gss [ECDH10B_3165] | -
Glutathionylspermidine amidase | Glutathionylspermidine + H2O → Reduced glutathione + Spermidine | cytosol | 3.5.1.-, 3.5.1.78 | gss [ECDH10B_3165] | -
Spermidine acetyltransferase | Acetyl-CoA + Spermidine → N1-Acetylspermidine + CoA + H+ | cytosol | 2.3.1.57 | speG [ECDH10B_1717] | -
Spermidine acetyltransferase (N8) | Acetyl-CoA + Spermidine → CoA + H+ + N8-Acetylspermidine | cytosol | 2.6.1.29, 2.3.1.57 | speG [ECDH10B_1717] | -
Acetylornithine deacetylase | N2-Acetyl-L-ornithine + H2O → Acetate + Ornithine | cytosol | 3.5.1.16, 3.5.1.14 | argE [ECDH10B_4145] | -
Ornithine carbamoyltransferase | Carbamoyl phosphate + Ornithine ⇌ L-Citrulline + H+ + Phosphate | cytosol | 2.1.3.3 | argI [ECDH10B_4447] or argF [ECDH10B_0261] | -
Argininosuccinate synthase | L-Aspartate + ATP + L-Citrulline → AMP + N(omega)-(L-Arginino)succinate + H+ + Diphosphate | cytosol | 6.3.4.5 | argG [ECDH10B_3346] | -
Argininosuccinate lyase | N(omega)-(L-Arginino)succinate ⇌ L-Arginine + Fumarate | cytosol | 4.3.2.1 | argH [ECDH10B_4148] | -
Arginine decarboxylase | L-Arginine + H+ → Agmatine + CO2 | cytosol | 4.1.1.19 | adiA | -
Agmatinase | Agmatine + H2O → Putrescine + Urea | cytosol | 3.5.3.11 | speB [ECDH10B_3112] | -
Putrescine Transaminase | 2-Oxoglutarate + Putrescine → 4-Aminobutanal + L-Glutamate | cytosol | 2.6.1.29, 2.6.1.82 | ygjG [ECDH10B_3248] | -
Aminobutyraldehyde dehydrogenase | 4-Aminobutanal + H2O + NAD+ → 4-Aminobutanoate + 2 H+ + NADH | cytosol | 1.2.1.19, 1.2.1.3, 1.2.1.- | ydcW [ECDH10B_1574] | -
4-aminobutyrate transaminase | 4-Aminobutanoate + 2-Oxoglutarate → L-Glutamate + Succinic semialdehyde | cytosol | 2.6.1.19 | gabT [ECDH10B_2829] or puuE [ECDH10B_1419] | -
Acetylornithine transaminase | N2-Acetyl-L-ornithine + 2-Oxoglutarate ⇌ N-Acetyl-L-glutamate 5-semialdehyde + L-Glutamate | cytosol | 2.6.1.11 | astC [ECDH10B_1886] or argD [ECDH10B_3535] | -
N-acetyl-g-glutamyl-phosphate reductase | N-Acetyl-L-glutamate 5-semialdehyde + NADP+ + Phosphate ⇌ N-Acetyl-L-glutamyl 5-phosphate + H+ + NADPH | cytosol | 1.2.1.38 | argC [ECDH10B_4146] | -
N-acetylornithine deacetylase | N-Acetyl-L-glutamate 5-semialdehyde + H2O → Acetate + L-Glutamate 5-semialdehyde | cytosol | - | argE [ECDH10B_4145] | -
L-glutamate 5-semialdehyde dehydratase (spontaneous) | L-Glutamate 5-semialdehyde → 1-Pyrroline-5-carboxylate + H2O + H+ | cytosol | - | none (spontaneous) | -
1-pyrroline-5-carboxylate dehydrogenase | 1-Pyrroline-5-carboxylate + 2 H2O + NAD+ → L-Glutamate + H+ + NADH | cytosol | 1.5.1.12, 1.2.1.88 | putA [ECDH10B_1086] | -
N-acetylglutamate synthase | Acetyl-CoA + L-Glutamate → N-Acetyl-L-glutamate + CoA + H+ | cytosol | 2.3.1.1 | argA [ECDH10B_2988] | -
Acetylglutamate kinase | N-Acetyl-L-glutamate + ATP → N-Acetyl-L-glutamyl 5-phosphate + ADP | cytosol | 2.7.2.8 | argB [ECDH10B_4147] | -
Glutamate 5-kinase | ATP + L-Glutamate → ADP + L-Glutamate 5-phosphate | cytosol | 2.7.2.11 | proB [ECDH10B_0224] | -
Glutamate-5-semialdehyde dehydrogenase | L-Glutamate 5-phosphate + H+ + NADPH → L-Glutamate 5-semialdehyde + NADP+ + Phosphate | cytosol | 1.2.1.41 | proA [ECDH10B_0225] | -
2-keto-4-methylthiobutyrate transamination | 2-keto-4-methylthiobutyrate + L-Glutamate → 2-Oxoglutarate + L-Methionine | cytosol | 2.6.1.57, 2.6.1.5 | tyrB [ECDH10B_4243] | -
Succinylornithine transaminase | 2-Oxoglutarate + N2-Succinyl-L-ornithine → L-Glutamate + N2-Succinyl-L-glutamate 5-semialdehyde | cytosol | 2.6.1.81 | astC [ECDH10B_1886] | -
Succinylglutamic semialdehyde dehydrogenase | H2O + NAD+ + N2-Succinyl-L-glutamate 5-semialdehyde → 2 H+ + NADH + N2-Succinyl-L-glutamate | cytosol | 1.2.1.71 | astD [ECDH10B_1884] | -
Succinylglutamate desuccinylase | H2O + N2-Succinyl-L-glutamate → L-Glutamate + Succinate | cytosol | 3.5.1.96 | astE [ECDH10B_1882] | -
Pyrroline-5-carboxylate reductase | 1-Pyrroline-5-carboxylate + 2 H+ + NADPH → NADP+ + L-Proline | cytosol | 1.5.1.2 | proC [ECDH10B_0343] | -
Proline dehydrogenase | FAD + L-Proline → 1-Pyrroline-5-carboxylate + FADH2 + H+ | cytosol | 1.5.-.-, 1.5.99.8 | putA [ECDH10B_1086] | -
Gamma-hydroxybutyrate dehydrogenase (NADH) | H+ + NADH + Succinic semialdehyde ⇌ Gamma-hydroxybutyrate + NAD+ | cytosol | 1.1.1.61 | yihU [ECDH10B_4072] | -
Succinate-semialdehyde dehydrogenase (NAD) | H2O + NAD+ + Succinic semialdehyde → 2 H+ + NADH + Succinate | cytosol | 1.2.1.16, 1.2.1.24 | yneI [ECDH10B_1656] | -
Succinate-semialdehyde dehydrogenase (NADP) | H2O + NADP+ + Succinic semialdehyde → 2 H+ + NADPH + Succinate | cytosol | 1.2.1.79, 1.2.1.16 | gabD or yneI [ECDH10B_1656] | -
Arginine succinyltransferase | L-Arginine + Succinyl-CoA → CoA + H+ + N2-Succinyl-L-arginine | cytosol | 2.3.1.109 | astA [ECDH10B_1885] | -
Succinylarginine dihydrolase | 2 H2O + 2 H+ + N2-Succinyl-L-arginine → CO2 + 2 Ammonium + N2-Succinyl-L-ornithine | cytosol | 3.5.3.23 | astB [ECDH10B_1883] | -
Ornithine Decarboxylase | H+ + Ornithine → CO2 + Putrescine | cytosol | 4.1.1.17 | speC [ECDH10B_3148] | -
Aminopeptidase (pro-gly) | H2O + L-Prolinylglycine → Glycine + L-Proline | cytosol | - | pepA [ECDH10B_4453] or pepD [ECDH10B_0219] or pepB [ECDH10B_2690] or pepN [ECDH10B_1002] | -
Arginine decarboxylase | L-Arginine + H+ → Agmatine + CO2 | periplasm | 4.1.1.19 | speA [ECDH10B_3113] | -
Carbamoyl-phosphate synthase (glutamine-hydrolysing) | 2 ATP + L-Glutamine + H2O + Bicarbonate → 2 ADP + Carbamoyl phosphate + L-Glutamate + 2 H+ + Phosphate | cytosol | 6.3.5.5 | carA [ECDH10B_0033] and carB [ECDH10B_0034] | -

Genes: gabT, puuE, ydcW, astC, argD, argB, argA, speD, argE, speB, argC, pepA, pepD, pepB, pepN, speE, adiA, speA, argH, argG, carA, carB, astA, proA, yihU, proB, gss, pfs, argI, argF, speC, putA, proC, ygjG, astB, speG, yneI, gabD, astE, astD, tyrB